Curated chemical-gene interactions, Comparative Toxicogenomics Database
Organism: Bos taurus

Interactions in context:
- the compound binds to and results in decreased activity of CAT protein (PMID 30672062)
- the compound inhibits the reaction [CAT protein binds to and results in increased metabolism of Hydrogen Peroxide] (PMID 30672062)

Compound: puerarin (MeSH C033607)
